RNF175 (Homo sapiens): relations recorded in Comparative Toxicogenomics Database
This database curates links between chemicals and genes. Its gene-to-gene pairs are inferred by rule, often only because both genes are linked to the same chemical, so the cited papers may not show a direct effect.

RNF175 has its expression controlled by NOG [PMID 27188386].
RNF175 is affected by Arsenic [PMID 25304211]; CGP 52608 [PMID 28238834]; all-trans-retinoic acid [PMID 21934132]; benzo[a]pyrene [PMID 27901495, 30157460]; bis(2-ethylhexyl) phthalate [PMID 31163220]; butanal [PMID 26079696]; dorsomorphin [PMID 27188386]; panobinostat [PMID 26272509, 27188386]; phenylmercury acetate [PMID 26272509, 27188386]; sunitinib [PMID 31533062]; temozolomide [PMID 31758290]; trichostatin A [PMID 24935251, 26272509, 27188386]; valproic acid [PMID 25979313, 28001369].
RNF175 is in a complex with RORA.